MNXR119914: reaction in the MetaNetX namespace

Reaction: 3-dehydro-6alpha-hydroxyteasterone + a reduced flavin + O2 = an oxidized flavin + 3-dehydroteasterone + 2 H2O
Not balanced or not checked.

The same reaction in each source database:
- MetaCyc RXN-16173: 3-dehydro-6-hydroxyteasterone + a reduced [NADPH-hemoprotein reductase] + dioxygen => 3-dehydroteasterone + an oxidized [NADPH-hemoprotein reductase] + 2 H2O
